Cd2ap mouse PMID:14512504
GO-CAM causal activity model. Organism: Mus musculus.

Activities:
1. activity of Cd2ap [PMID 14512504]
   occurs in: T cell [PMID 14512504]
   is causally upstream of or within protein catabolic process [PMID 14512504]

2. activity of Cd2ap [PMID 14512504]
   occurs in: T cell [PMID 14512504]
   is causally upstream of or within immunological synapse formation [PMID 14512504]

3. activity of Cd2ap [PMID 14512504]
   occurs in: T cell [PMID 14512504]
   is causally upstream of or within apoptotic process [PMID 14512504]

4. activity of Cd2ap [PMID 14512504]
   occurs in: T cell [PMID 14512504]
   is causally upstream of or within cell population proliferation [PMID 14512504]

5. activity of Cd2ap [PMID 14512504]
   is causally upstream of or within T cell receptor signaling pathway [PMID 14512504]

6. activity of Cd2ap [PMID 14512504]
   is causally upstream of or within inflammatory response [PMID 14512504]

7. activity of Cd2ap [PMID 14512504]
   is causally upstream of or within protein phosphorylation [PMID 14512504]

Gene products: Cd2ap